# SHC-transforming protein 2
KEGG ortholog K17447
Symbol: SHC2

## Pathways
* EGFR tyrosine kinase inhibitor resistance (map01521)
* Endocrine resistance (map01522)
* ErbB signaling pathway (map04012)
* Ras signaling pathway (map04014)
* Chemokine signaling pathway (map04062)
* Phospholipase D signaling pathway (map04072)
* VEGF signaling pathway (map04370)
* Focal adhesion (map04510)
* Natural killer cell mediated cytotoxicity (map04650)
* Neurotrophin signaling pathway (map04722)
* Insulin signaling pathway (map04910)
* Estrogen signaling pathway (map04915)
* Prolactin signaling pathway (map04917)
* Relaxin signaling pathway (map04926)
* Growth hormone synthesis, secretion and action (map04935)
* Alcoholism (map05034)
* Bacterial invasion of epithelial cells (map05100)
* Glioma (map05214)
* Chronic myeloid leukemia (map05220)
* Breast cancer (map05224)
* Hepatocellular carcinoma (map05225)
* Gastric cancer (map05226)

## Genes in model organisms
* Homo sapiens (human): SHC2
* Mus musculus (house mouse): Shc2
* Rattus norvegicus (rat): Shc2
* Danio rerio (zebrafish): shc2

## References
* Nakamura T et al. N-Shc and Sck, two neuronally expressed Shc adapter homologs. Their differential regional expression in the brain and roles in neurotrophin and Src signaling. J Biol Chem 273:6960-7 (1998) PMID:9507002
* Sasaki H et al. Copy number loss of (src homology 2 domain containing)-transforming protein 2 (SHC2) gene: discordant loss in monozygotic twins and frequent loss in patients with multiple system atrophy. Mol Brain 4:24 (2011) doi:10.1186/1756-6606-4-24
